Homospermidine (cpd03802) in ModelSEED biochemistry

formula C8H24N3, charge 3, mass 162.0; SMILES [NH3+]CCCC[NH2+]CCCC[NH3+]; InChIKey UODZHRGDSPLRMD-UHFFFAOYSA-Q

Synonyms: 1,6,11-triazaundecane; N1-(4-aminobutyl)butane-1,4-diamine; sym-homospermidine; N-(4-aminobutyl)-1,4-butanediamine; N-(4-azaniumylbutyl)butane-1,4-bis(aminium); bis(4-aminobutyl)amine; sym-Homospermidine; sym-homospermidinium trication

KEGG C06366; MetaCyc CPD-1821; ChEBI 57811; BiGG hspmd

Formed in:
- 2 Putrescine <=> NH3 + Homospermidine (rxn00015, EC 2.5.1.44)
- Putrescine + Spermidine <=> 1,3-Propanediamine + Homospermidine (rxn01405, EC 2.5.1.44, 2.5.1.45)
- NADH + H+ + Putrescine + 4-Aminobutanal <=> H2O + NAD + Homospermidine (rxn59895)
Consumed in:
- Homospermidine => Trachelanthamidine (rxn04555)